Automatic matches of the figure's words to Homo sapiens gene names (unchecked): TRADD, USP10, TRAF2, YBX1, MYD88, TRAF6, IRAK4, IRAK1, PRKN, PINK1, ATF4, BAX, TRAF4

Caption: USP10 in ischemic stroke. (A) USP10 deubiquitinates NEMO. NEMO is unable to form a complex with IKKα and IKKβ, which inhibits the phosphorylation of downstream IκB. IκB is degraded by the proteasome. P50/p65 dimer cannot be transported into the nucleus, leading to reduction in the production of inflammatory factors. (B) USP10 enhances YBX1 stability, enabling its binding to and stabilization of PINK1/PRKN mRNAs to facilitate PINK1/Parkin‐dependent mitophagy. (C) USP10 inhibits the expression of Bip protein. PERK cannot be separated from Bip, which prevents its activation. This process reduces ERS. It is manifested as inhibiting cell apoptosis. (D) USP10 suppresses TAK1 phosphorylation and inhibits JNK pathway‐mediated apoptosis. The specific manifestation is an increase in Bcl‐2 and a decrease in Bax
Paper: USP10 in Neurological Disorders: Mechanistic Insights and Emerging Therapeutic Strategies. Hongying Celemuge, et al. Ann N Y Acad Sci. 2025 Nov 24;1556(1). PMC12906285, F8
Pathway figure: USP10 in ischemic stroke
